RRN5 (SGD:S000004131)
Organism: Saccharomyces cerevisiae S288C
Type: Gene Ontology causal activity model

Annotated activities:
- RRN5 has RNA polymerase I general transcription initiation factor activity [PMID 8846924]
- RRN5 acts in chromatin organization [PMID 20154141]
- RRN5 acts in nucleolar large rRNA transcription by RNA polymerase I [PMID 8846924]
Other statements:
- RRN5 (located in nucleolus) [PMID 22362748]
- RRN5 (part of RNA polymerase I upstream activating factor complex) [PMID 8846924]